OptFlux repository model Nmb_iTM560: Inorganic Ion Transport and Metabolism
Organism: an organism that the file does not name
21 reactions and 18 genes.
The model file names no subsystems; reactions are grouped by the subsystem or pathway that their identifiers have in BiGG, VMH, KEGG or MetaCyc, so a group may be only a fragment of its pathway.

1. Cadmium (Cd+2) transport out via proton antiport (periplasm) (CD2t3pp)
   Cadmium [cytosol] + H+ [periplasm] → Cadmium [periplasm] + H+ [cytosol]
   Genes: NMB1955 or NMB1732

2. Copper (Cu +1) ABC transporter (periplasm) (CU1abcpp), EC 3.6.3.54
   ATP C10H12N5O13P3 [cytosol] + Cu+ [cytosol] + H2O [cytosol] → ADP C10H12N5O10P2 [cytosol] + Cu+ [periplasm] + H+ [cytosol] + Phosphate [cytosol]
   Genes: NMB1042

3. Cuprous Oxidase (Cu+1) (CU1Opp), EC 1.16.3
   4 Cu+ + 4 H+ + O2 → 4 cu2 + 2 H2O  (periplasm)
   Genes: NMB1623

4. Copper transport in via permease (no H+) (CU2tpp)
   cu2 [periplasm] → cu2 [cytosol]
   Genes: Orphan

5. Copper (Cu+2) ABC transporter (periplasm) (CU2abcpp), EC 3.6.3, 3.6.3.4
   ATP C10H12N5O13P3 [cytosol] + cu2 [cytosol] + H2O [cytosol] → ADP C10H12N5O10P2 [cytosol] + cu2 [periplasm] + H+ [cytosol] + Phosphate [cytosol]
   Genes: NMB1042 or NMB1325

6. Ferroxidase (FEROpp), EC 1.16.3.1
   4 Fe2+ + 4 H+ + O2 → 4 Iron (Fe3+) + 2 H2O  (periplasm)
   Genes: NMB1623

7. Hydrogen sulfide oxidation (H2SO)
   2 O2 + Hydrogen sulfide → 2 H+ + Sulfate  (cytosol)
   Genes: Orphan

8. Potassium transport in via proton symport (periplasm) (Kt2pp)
   H+ [periplasm] + Potassium [cytosol] → H+ [cytosol] + Potassium [periplasm]
   Genes: NMB0209

9. Molybdate transport via ABC system (periplasm) (MOBDabcpp), EC 3.6.3.29
   Molybdate [periplasm] + H2O [cytosol] + ATP C10H12N5O13P3 [cytosol] → Molybdate [cytosol] + Phosphate [cytosol] + H+ [cytosol] + ADP C10H12N5O10P2 [cytosol]
   Genes: Orphan

10. Nitrious oxide transport (diffusion) (N2Otpp)
   Nitrous oxide [periplasm] ⇌ Nitrous oxide [cytosol]
   Genes: Sgene

11. Ammonia reversible transport (periplasm) (NH4tpp)
   Ammonium [periplasm] ⇌ Ammonium [cytosol]
   Genes: NMB0615

12. Nickel (+2) transport in via permease (no H+) (NI2tpp)
   H+ [periplasm] + Nickel [cytosol] → H+ [cytosol] + Nickel [periplasm]
   Genes: Orphan

13. NO transport (diffusion) (NOtpp)
   Nitric oxide [periplasm] ⇌ Nitric oxide [cytosol]
   Genes: Sgene

14. O2 transport via diffusion (periplasm) (O2tpp)
   O2 [periplasm] ⇌ O2 [cytosol]
   Genes: Sgene

15. Phosphate reversible transport via symport (periplasm) (PIt2rpp)
   H+ [periplasm] + Phosphate [periplasm] ⇌ H+ [cytosol] + Phosphate [cytosol]
   Genes: NMB0378

16. SO2 transport via diffusion (periplasm) (SO2tpp)
   Sulfur dioxide [periplasm] ⇌ Sulfur dioxide [cytosol]
   Genes: Sgene

17. Sulfate transport via ABC system (periplasm) (SULabcpp), EC 3.6.3.25
   ATP C10H12N5O13P3 [cytosol] + H2O [cytosol] + Sulfate [periplasm] → ADP C10H12N5O10P2 [cytosol] + H+ [cytosol] + Phosphate [cytosol] + Sulfate [cytosol]
   Genes: NMB0879 and NMB1017 and NMB0880 and NMB0881

18. Thiosulfate transport via ABC system (periplasm) (TSULabcpp), EC 3.6.3.25
   ATP C10H12N5O13P3 [cytosol] + H2O [cytosol] + Thiosulfate [periplasm] → ADP C10H12N5O10P2 [cytosol] + H+ [cytosol] + Phosphate [cytosol] + Thiosulfate [cytosol]
   Genes: NMB0879 and NMB0880 and NMB0881 and NMB1017

19. Zinc (Zn+2) ABC transporter, efflux (periplasm) (ZN2abcpp), EC 3.6.3.5
   ATP C10H12N5O13P3 [cytosol] + H2O [cytosol] + zn2 [cytosol] → ADP C10H12N5O10P2 [cytosol] + H+ [cytosol] + Phosphate [cytosol] + zn2 [periplasm]
   Genes: NMB0586 and NMB0587 and NMB0588

20. Zinc transport in via permease (no H+) (ZN2tpp)
   zn2 [periplasm] → zn2 [cytosol]
   Genes: NMB0175

21. Zinc (Zn+2) transport out via proton antiport (periplasm) (ZN2t3pp)
   H+ [periplasm] + zn2 [cytosol] → H+ [cytosol] + zn2 [periplasm]
   Genes: NMB1732